Organism: Bos taurus
Type: enzyme
EC: 1.18.1.6
General function: Amino acid transport and metabolism
Specific function: Serves as the first electron transfer protein in all the mitochondrial P450 systems including cholesterol side chain cleavage in all steroidogenic tissues, steroid 11-beta hydroxylation in the adrenal cortex, 25-OH-vitamin D3-24 hydroxylation in the kidney, and sterol C-27 hydroxylation in the liver.

Pathways:
Cholesterol metabolism; Steroid metabolism

Associated metabolites:
NADP; NADPH; FAD

Protein: NADPH:adrenodoxin oxidoreductase, mitochondrial (gene FDXR, UniProt P08165, BMDBP00878)